The Biotin[6]Uril Hexaacid Anion Carrier (BUH-AC) Family (TC 1.D.224)

Transporter Classification Database family. Class 1: Channels/Pores; subclass 1.D: Non-Ribosomally Synthesized Channels.

The Biotin[6]Uril Hexaacid Anion Carrier (BUH-AC) Family Biotin[6]uril hexaacid forms anion-selective channels in water by employing non-polarizable and polarizable force fields (Seiferth et al. 2023). Anion binding shows strong solvent dependency, consistent with experimental studies. In water, the binding strengths are iodide > bromide > chloride, (and reversed in acetonitrile). These trends are well captured by both classes of force fields. However, the free energy profiles obtained from potential of mean force calculations and preferred binding positions of anions depend on the treatment of electrostatics. Results from simulations using the AMOEBA force-field, which recapitulates the observed binding positions, suggest strong effects from multipoles dominate with a smaller contribution from polarization. The oxidation status of the macrocycle was also found to influence anion recognition in water. Overall, these results have implications for the understanding of anion host interactions not just in synthetic ionophores, but also in narrow cavities of biological ion channels (Seiferth et al. 2023).